A human gene variant entry

Variations:
* mutations; OmimVar: 602192

Networks:
* Efferocytosis (nt06535)

Diseases:
* Alzheimer disease (H00056)
* Reticulate acropigmentation of Kitamura (H02665)

The variant described above: ADAM10 mutation
KEGG variant 102v1, Homo sapiens
Type: Loss of function
Gene: ADAM10  ADAM metallopeptidase domain 10

References:
* Kono M et al. Whole-exome sequencing identifies ADAM10 mutations as a cause of reticulate acropigmentation of Kitamura, a clinical entity distinct from Dowling-Degos  disease. Hum Mol Genet 22:3524-33 (2013) doi:10.1093/hmg/ddt207
* Kim M et al. Potential late-onset Alzheimer's disease-associated mutations in the ADAM10 gene attenuate {alpha}-secretase activity. Hum Mol Genet 18:3987-96 (2009) doi:10.1093/hmg/ddp323
